Curated chemical-gene interactions, Comparative Toxicogenomics Database
Organism: Rattus norvegicus

Interactions in context:
- [the compound co-treated with dapagliflozin] inhibits the reaction [IL1B protein results in increased expression of ADAMTS5 protein] (PMID 37741535)
- [the compound co-treated with dapagliflozin] inhibits the reaction [IL1B protein results in increased expression of BAX protein] (PMID 37741535)
- [the compound co-treated with dapagliflozin] inhibits the reaction [IL1B protein results in decreased expression of BCL2 protein] (PMID 37741535)
- [the compound co-treated with dapagliflozin] inhibits the reaction [IL1B protein results in increased cleavage of CASP3 protein] (PMID 37741535)
- the compound promotes the reaction [dapagliflozin inhibits the reaction [IL1B protein results in increased cleavage of CASP3 protein]] (PMID 37741535)
- [the compound co-treated with dapagliflozin] inhibits the reaction [IL1B protein results in increased expression of MMP13 protein] (PMID 37741535)

Effects on cell and tissue processes:
- [the compound co-treated with dapagliflozin] inhibits the reaction [IL1B protein results in increased apoptotic process], in Chondrocytes, Cells, Cultured (PMID 37741535)
- the compound promotes the reaction [dapagliflozin inhibits the reaction [IL1B protein results in increased apoptotic process]], in Chondrocytes, Cells, Cultured (PMID 37741535)
- the compound promotes the reaction [dapagliflozin inhibits the reaction [IL1B protein results in increased endoplasmic reticulum disassembly]], in Chondrocytes, Cells, Cultured, Endoplasmic Reticulum (PMID 37741535)

Compound: SRT1460 (MeSH C525424)
